MNXR193116: reaction in the MetaNetX namespace

Reaction: an apo-[c-type cytochrome]--CcmH disulfide = a CcmH protein with an internal disulfide bridge + an apo-[c-type cytochrome] with reduced L-cysteine residues
Mass and charge balanced.
Compounds:
- an apo-[c-type cytochrome]--CcmH disulfide (MNXM1134260; metacycM:CytC-CcmH), C26H33N11O10S4*8, charge 0, SMILES [*]NC(CS)C(=O)NC([*])C(=O)NC([*])C(=O)NC(CSSC[C@H](N[*])C(=O)N[C@@H]([*])C(=O)NC([*])C(=O)N[C@@H](CS)C(=O)N[C@@H](CC1=CNC=N1)C(=O)O[*])C([*])=O
- a CcmH protein with an internal disulfide bridge (MNXM1134613; metacycM:Oxidized-CcmH-Proteins), C10H12N4O4S2*4, charge 0, SMILES [*]NC1CSSCC(C([*])=O)NC(=O)C([*])NC(=O)C([*])NC1=O
- an apo-[c-type cytochrome] with reduced L-cysteine residues (MNXM167074; metacycM:Apocytochromes-c), C16H21N7O6S2*4, charge 0, SMILES [*]N[C@@H](CS)C(=O)N[C@@H]([*])C(=O)NC([*])C(=O)N[C@@H](CS)C(=O)N[C@@H](CC1=CNC=N1)C(=O)O[*]
EC numbers: 1.8.4

The same reaction in each source database:
- MetaCyc RXN-21422: an apo-[c-type cytochrome]--CcmH disulfide <= an apo-[c-type cytochrome] with reduced L-cysteine residues + a CcmH protein with an internal disulfide bridge
